# PROSER2
Organism: Homo sapiens
Identifier: Q86WR7
Protein name: Proline and serine-rich protein 2

Regulation collected from pathway and interaction resources:
Signalling regulators without a cited paper, each acts on PROSER2: CHEK1 [HPRD, PhosphoSite, iPTMnet, phosphoELM]
AR (Androgen receptor) regulates transcription of PROSER2 [HTRIdb; PMID 20610535]
Phosphorylation at Ser43 by CHEK1 [HPRD, PhosphoSite, phosphoELM]
Binding partners, no direction known: CLIC3 [HINT, HuRI; PMID 33961781]; KAT5 [HINT, HuRI; PMID 33961781]; PDCD10 [HINT, HuRI; PMID 33961781]

Intercellular roles and location: intracellular